# Microcephaly with Chorioretinopathy, Autosomal Recessive
Organism: Homo sapiens
Source: DisGeNet, disease

Members (3):
PLK4, TUBGCP4, TUBGCP6